MNXR155466: D Amino acid dehydrogenase orn D

Reaction: FADH2 + 5-amino-2-oxopentanoate + 2 H(+) + NH4(+) = D-ornithine + FAD + H2O
Mass and charge balanced.
Compounds:
- FADH2 (MNXM1105762; chebi:58307), C27H33N9O15P2, charge -2, SMILES CC1=CC2=C(C=C1C)N(C[C@H](O)[C@H](O)[C@H](O)COP(=O)([O-])OP(=O)([O-])OC[C@H]1O[C@@H](N3C=NC4=C3N=CN=C4N)[C@H](O)[C@@H]1O)C1=C(N2)C(=O)NC(=O)N1
- 5-amino-2-oxopentanoate (MNXM1714; chebi:58802), C5H9NO3, charge 0, SMILES [NH3+]CCCC(=O)C(=O)[O-]
- H(+) (MNXM1; mnx:PROTON), H, charge 1, SMILES [H+]
- NH4(+) (MNXM729302; chebi:28938), H4N, charge 1, SMILES [H][N+]([H])([H])[H]
- D-ornithine (MNXM1148; chebi:57668), C5H13N2O2, charge 1, SMILES [NH3+]CCC[C@@H]([NH3+])C(=O)[O-]
- FAD (MNXM1364149; chebi:57692), C27H33N9O15P2, charge 0, SMILES CC1=CC2=C(C=C1C)N(C[C@H](O)[C@H](O)[C@H](O)COP(=O)(O)OP(=O)(O)OC[C@H]1O[C@@H](N3C=NC4=C3N=CN=C4N)[C@H](O)[C@@H]1O)C1=NC(=O)NC(=O)C1=N2
- H2O (WATER; mnx:WATER), H2O, charge 0, SMILES [H]O[H]

The same reaction in each source database:
- BiGG DAAD5 (D Amino acid dehydrogenase orn D): Flavin adenine dinucleotide reduced + Ammonium + 5-Amino-2-oxopentanoate = Flavin adenine dinucleotide oxidized + H2O H2O + D-Ornithine
